MNXR149192: deoxyhypusine synthase

Reaction: spermidine (MNXM124) + [eIF5A-precursor]-lysine (MNXM17467) = propane-1,3-diamine (MNXM350) + deoxyhypusine residue (MNXM726754)
Not balanced or not checked.
Compounds:
- spermidine (MNXM124; chebi:57834), C7H22N3, charge 3, SMILES [NH3+]CCCC[NH2+]CCC[NH3+]
- [eIF5A-precursor]-lysine (MNXM17467; keggC:C07281), C7H13N3O2*2, charge 0, SMILES [*]NC(=O)[C@H](CCCCN)NC([*])=O
- propane-1,3-diamine (MNXM350; chebi:57484), C3H12N2, charge 2, SMILES [NH3+]CCC[NH3+]
- deoxyhypusine residue (MNXM726754; chebi:82657), C10H23N3O*2, charge 2, SMILES [*]N[C@@H](CCCC[NH2+]CCCC[NH3+])C([*])=O
EC numbers: 2.5.1.46 (deoxyhypusine synthase)

The same reaction in each source database:
- MetaCyc 2.5.1.46-RXN: spermidine + an [eIF5A-precursor]-lysine => an [eIF5A-precursor]-deoxyhypusine + propane-1,3-diamine + H+
